Reaction catalysed:
- Preferential cleavage of bonds with hydrophobic residues at P1, P2 and P3' and a small residue at P1' in substrates of 5 to 15 residues
Cofactors recorded on its proteins: Zn(2+) (6)

Swiss-Prot proteins (6 in 6 organisms):
- Arabidopsis thaliana (Mouse-ear cress): At1g67690 (F4HTQ1)
- Bos taurus (Bovine): THOP1 (Q1JPJ8)
- Homo sapiens (Human): THOP1 (P52888)
- Mus musculus (Mouse): Thop1 (Q8C1A5)
- Rattus norvegicus (Rat): Thop1 (P24155)
- Sus scrofa (Pig): THOP1 (P47788)

This is EC 3.4.24.15, thimet oligopeptidase.
Other names: endo-oligopeptidase A; endopeptidase 24.15; Pz-peptidase; soluble metalloendopeptidase
Class: Hydrolases (EC 3.-.-.-) > Acting on peptide bonds (peptidases) (EC 3.4.-.-) > Metalloendopeptidases (EC 3.4.24.-)
Comments:
- Thiol compounds activate at low concentrations.
- Belongs to peptidase family M3.
- Formerly EC 3.4.22.19 and EC 3.4.99.31.
